methanol oxidation to formaldehyde I (MetaCyc pathway)

1 reaction in ModelSEED biochemistry, ordered through shared intermediates.

1. Methanol + 2 Cytochromes-CL-Ox <=> Formaldehyde + 2 H+ + 2 Cytochromes-CL-Red
  methanol dehydrogenase (cytochrome c), rxn23811; EC 1.1.2.7, 1.1.2.e

Classes: Methanol Oxidation; C1 Compound Utilization and Assimilation; Degradation/Utilization/Assimilation

Contained in: methanol and methylamine oxidation to formaldehyde; superpathway of C1 compounds oxidation to CO2